Cell migration and focal adhesion disassembly
Autophagy in adhesion and migration. Candia M. Kenific, et al. J Cell Sci. 2016 Oct 15;129(20):3685-3693. PMC5087656, F1

Cell migration and focal adhesion disassembly. (A) Migrating cells establish front–rear polarity in response to migration-inducing cues. At the front of the cell, branched actin networks support leading-edge lamellipodia protrusions, which are stabilized by the formation of nascent adhesions that mediate integrin-dependent cell–ECM contact. Nascent adhesions rapidly disassemble through unclear mechanisms, or alternatively, linkage of nascent adhesions to actin stress fibers results in maturation to stable focal adhesions, which transmit the forces generated by the actin cytoskeleton to promote forward motility (see B for detailed structural information). Focal adhesions disassemble through multiple mechanisms to allow for efficient cell displacement. Microtubules serve as tracks for both the exocytic and endocytic pathways that contribute to focal adhesion disassembly. Exocytic vesicles transport and enable secretion of matrix metalloproteinases (MMPs) near to focal adhesions to promote localized cleavage of ECM. This pathway of proteolysis disrupts the linkage between integrins and the ECM, leading to focal adhesion turnover. Endocytosis of integrins also compromises the stable architecture of focal adhesions by directly weakening their interaction with the ECM through removal of integrins. Autophagic sequestration of focal adhesion components also facilitates focal adhesion disassembly by sequestering focal adhesion proteins away from focal adhesions. Focal adhesion disassembly is also induced by calpain-mediated cleavage of the focal adhesion protein talin (of which there are two isoforms), which connects integrins to the actin cytoskeleton. Finally, signaling mediated by the focal-adhesion-associated kinase FAK and cytoplasmic tyrosine kinases, such as Src, also promotes focal adhesion disassembly, although the molecular details of this pathway have not been elucidated. (B) Focal adhesions are multiprotein complexes comprising integrins and scaffolding and signaling proteins. Integrins interact directly with the ECM. Intracellularly, focal adhesion proteins interact with each other, and they directly bind to the cytoplasmic tails of integrins (e.g. paxillin, FAK and talin) and/or actin fibers (e.g. talin, vinculin, zyxin). Together, these interactions form a stable connection spanning the plasma membrane from the intracellular actin cytoskeleton to the ECM that anchors the cell to its substratum. Multiple mechanisms (boxed text) disrupt this stable structure of focal adhesions to promote their disassembly (see A for details) by interfering with the connection between focal adhesion proteins and actin or the connection between integrins and the ECM.
